t-anethole biosynthesis

Source: MetaCyc pathway diagram

Identifier: PWY-5867

Processes:
1. coumaryl acetate + NADPH => trans-anol + NADP+ + acetate
   catalysed by: anol synthase (multifunctional) (inhibited by Zn2+, Cu2+, Fe2+)
2. SAM + trans-anol => SAH + t-anethole + H+
   catalysed by: anol O-methyltransferase; SAM isoeugenol O-methyltransferase [multifunctional] (inhibited by Cu2+, Zn2+); AOMT (needs or is activated by Mg2+, dithioerythritol) (inhibited by EDTA, SAH)
